Organism: Homo sapiens
Category: Metabolic

## Compounds and other labels in the diagram
Amino acids; Protein

Pathway: Girentuximab I-124 Drug Metabolism (SMP0129660)